# The Core Module K+ Channel (CMKC) Family (TC 1.D.311)

Transporter Classification Database family. Class 1: Channels/Pores; subclass 1.D: Non-Ribosomally Synthesized Channels.

The Core Module K+ Channel (CMKC) Family Different types of natural K+ channels share similar core modules and cation permeability characteristics. Xin et al. 2023 developed novel artificial K+ channels by rebuilding the core modules of natural K+ channels in artificial systems. These channels displayed high selectivity for K+ over Na+ and exhibited a selectivity sequence of K+ ≈ Rb+ during the transport process, which is consistent with the cation permeability characteristics of natural K+ channels. These artificial channels could be efficiently inserted into cell membranes and mediated the transmembrane transport of K+ , disrupting the cellular K+ homeostasis and eventually triggering the apoptosis of cells. These findings demonstrate that, by rebuilding the core modules of natural K+ channels in artificial systems, the structures, transport behaviors, and physiological functions of natural K+ channels can be mimicked in synthetic channels (Xin et al. 2023).